phosphoenolpyruvate carboxykinase (GTP) (EC 4.1.1.32): catalytic mechanism

GTP-utilising phosphoenolpyruvate carboxykinase (PEPCK) catalyses the first committed (rate-limiting) step in hepatic gluconeogenesis, namely the reversible decarboxylation of oxaloacetate to phosphoenolpyruvate (PEP) and carbon dioxide using GTP as a source of phosphate.
Reference protein: Phosphoenolpyruvate carboxykinase, cytosolic [GTP], PCK1 (P35558) of Homo sapiens (Human)
Reaction: oxaloacetate(2-) (CHEBI:16452) + GTP(4-) (CHEBI:37565) => GDP(3-) (CHEBI:58189) + carbon dioxide (CHEBI:16526) + phosphonatoenolpyruvate (CHEBI:58702)

Mechanism proposal 1 (rating 3 of 3): Phosphoryl transfer occurring through a direct inline transfer of the phosphoryl group progressing through an enol-pyruvate intermediate.
Step 1. Decarboxylation of the substrate occurs.
Step 2. The enolate intermediate attacks the alpha phosphate, eliminating GDP.
Chemical components: overall reactant used, decarboxylation, overall product formed, intramolecular elimination
References: Crystal structure of human cytosolic phosphoenolpyruvate carboxykinase reveals a new GTP-binding site (PMID:11851336); Structure and Mechanism of Phosphoenolpyruvate Carboxykinase (PMID:9139042); The phosphoryl-transfer mechanism of Escherichia coli phosphoenolpyruvate carboxykinase from the use of AlF3 (PMID:11724534); X-Ray Structures of Two Xanthine Inhibitors Bound to PEPCK and N-3 Modifications of Substituted 1,8-Dibenzylxanthines. (PMID:14552798); Structural insights into the mechanism of PEPCK catalysis. (PMID:16819824); Tyr235 of human cytosolic phosphoenolpyruvate carboxykinase influences catalysis through an anion-quadrupole interaction with phosphoenolpyruvate carboxylate. (PMID:19021757); Structural and functional studies of phosphoenolpyruvate carboxykinase from Mycobacterium tuberculosis. (PMID:25798914)

Catalytic residues:
- Tyr235 (Tyr235 in PDB 1nhx chain A, CATH 3.40.449.10): electrostatic stabiliser, steric role
- His264 (His264 in PDB 1nhx chain A, CATH 3.90.228.20): metal ligand
- Lys244 (Lys244 in PDB 1nhx chain A, CATH 3.40.449.10): metal ligand
- Ser286 (Ser286 in PDB 1nhx chain A, CATH 3.90.228.20): electrostatic stabiliser
- Cys288 (Cys288 in PDB 1nhx chain A, CATH 3.90.228.20): metal ligand
- Asp311 (Asp311 in PDB 1nhx chain A, CATH 3.90.228.20): metal ligand
- Arg87 (Arg87 in PDB 1nhx chain A): electrostatic stabiliser, enhance reactivity
- Arg405 (Arg405 in PDB 1nhx chain A, CATH 2.170.8.10): electrostatic stabiliser, enhance reactivity
